EC 1.14.14.19: steroid 17alpha-monooxygenase (BRENDA) (part 1 of 6)
Reaction: a C21-steroid + [reduced NADPH-hemoprotein reductase] + O2 = a 17alpha-hydroxy-C21-steroid + [oxidized NADPH-hemoprotein reductase] + H2O
Class: Oxidoreductases > Acting on paired donors, with incorporation or reduction of molecular oxygen > With reduced flavin or flavoprotein as one donor, and incorporation of one atom of oxygen into the other donor
Synonyms: 17 alpha-hydroxylase/C17,20-lyase, 17,20-lyase, 17-alpha-hydroxylase/C17-20 lyase, 17-hydroxylase/17,20-lyase, 17-hydroxylase/C17,20-lyase, 17alphahydroxylase, 17alpha-hydroxylase, 17alpha-hydroxylase 17,20 lyase, 17alpha-hydroxylase-17,20-lyase, 17alpha-hydroxylase-C17,20 lyase, 17alpha-hydroxylase-C17,20-lyase, 17alpha-hydroxylase/17,20 lyase, 17alpha-hydroxylase/17,20-lyase, 17alpha-hydroxylase/C(17,20)-lyase, 17alpha-OHase, 17OHD, CYP 17, CYP17, CYP17A1, CYPXVII, cytochrome P-450 (P45017alpha,lyase), cytochrome P-45017alpha, cytochrome P450 17, cytochrome P450 17A1, cytochrome P450 17A2, cytochrome P450 17alpha-hydroxylase, cytochrome P450 17alpha-hydroxylase-17,20-lyase, cytochrome P450 17alpha-hydroxylase/17,20 lyase, cytochrome P450 17alpha-hydroxylase/17,20-lyase, cytochrome p450 17alpha-hydroxylase/C(17,20)-lyase, cytochrome P450 17alpha-hydroxylase/C17,20-lyase, cytochrome P450 17alpha-hydroxylase/c17-20 lyase, cytochrome P45017alpha, cytochrome P450c17, cytochrome P450c17alpha, cytochromeP450 17alpha-hydroxylase/C17-20 lyase, EC 1.14.1.7, EC 1.99.1.9, P450 17, P450 17A1, P450(17alpha), P450-17alpha, P450-C17, P45017alpha, P450c17, P450c17-I, Steroid 17-alpha-hydroxylase/17,20 lyase, steroid 17alpha-hydroxylase, steroidogenic cytochrome P450 17A1
BRENDA pathways: androgen and estrogen metabolism
KEGG pathways: Steroid hormone biosynthesis
MetaCyc pathways: 11-oxyandrogens biosynthesis; androgen biosynthesis; backdoor pathway of androgen biosynthesis; glucocorticoid biosynthesis

Dalla Valle, L.; Ramina, A.; Vianello, S.; Belvedere, P.; Colombo, L. Kinetic analysis of duodenal and testicular cytochrome P450c17 in the rat (1996), J. Steroid Biochem. Mol. Biol., 58, 577-584.
Organisms: Rattus norvegicus
Natural substrates and products: pregnenolone + AH2 + O2 -> 17alpha-hydroxypregnenolone + A + H2O (product: product eliminates at C20,21 acetate to yield dehydroepiandrosterone); progesterone + [reduced NADPH-hemoprotein reductase] + O2 -> 17alpha-hydroxyprogesterone + [oxidized NADPH-hemoprotein reductase] + H2O (product: product eliminates at C20,21 acetate to yield androstenedione)
Cofactors: NADPH
Metals and ions: Fe3+
Inhibitors (-): estradiol-17beta (inhibits both and C17,20 lyase activity in testis and duodenum, competitive inhibitor)
KM: 0.0000142 mM for progesterone (17alpha-hydroxylation in testis); 0.0000232 mM for progesterone (17alpha-hydroxylation in female duodenum); 0.0000238 mM for progesterone (17alpha-hydroxylation in male duodenum); 0.000525 mM for 17alpha-hydroxyprogesterone (C17,20 lyase activity in testis); 0.000637 mM for 17alpha-hydroxyprogesterone (C17,20 lyase activity in female duodenum); 0.000675 mM for 17alpha-hydroxyprogesterone (C17,20 lyase activity in male duodenum)
Localisation: microsome
Source tissue: duodenum; testis
Temperature optimum: 37 °C

Lynn, W.S.; Brown, R.H. The conversion of progesterone to androgens by testes (1958), J. Biol. Chem., 232, 1015-1030.
Organisms: Cavia porcellus, Rattus norvegicus
Natural substrates and products: progesterone + [reduced NADPH-hemoprotein reductase] + O2 -> 17alpha-hydroxyprogesterone + [oxidized NADPH-hemoprotein reductase] + H2O (product: product eliminates at C20,21 acetate to yield androstenedione) [Cavia porcellus, Rattus norvegicus]
Cofactors: NADPH [Cavia porcellus, Rattus norvegicus]
Inhibitors (-): iodoacetate (at 1 mM 100% inhibition of 17alpha-hydroxylation and 50% inhibition of lyase activity) [Cavia porcellus]; nitrogen (complete inhibition) [Cavia porcellus]; p-chloromercuribenzoate (at 1 mM complete inhibition) [Cavia porcellus]
Localisation: microsome (membrane-bound) [Cavia porcellus, Rattus norvegicus]
Source tissue: testis [Cavia porcellus, Rattus norvegicus]

Hartmann, R.W.; Ehmer, P.B.; Haidar, S.; Hector, M.; Jose, J.; Klein, C.D.; Seidel, S.B.; Sergejew, T.F.; Wachall, B.G.; Wachter, G.A.; Zhuang, Y. Inhibition of CYP 17, a new strategy for the treatment of prostata cancer (2002), Arch. Pharm., 335, 119-128.
Organisms: Homo sapiens
Natural substrates and products: catalyzes the last step of androgen biosynthesis in both testes and adrenals
Application: medicine (inhibition of steroid 17alpha-monooxygenase is an important therapeutic strategy in order to inhibit tumor growth in prostate cancer)

Haidar, S.; Klein, C.D.; Hartmann, R.W. Synthesis and evaluation of steroidal hydroxamic acids as inhibitors of P450 17 (1 alpha-hydroxylase/C17-20-lyase) (2001), Arch. Pharm., 334, 138-140.
Organisms: Homo sapiens, Rattus norvegicus
Natural substrates and products: progesterone + [reduced NADPH-hemoprotein reductase] + O2 -> 17alpha-hydroxyprogesterone + [oxidized NADPH-hemoprotein reductase] + H2O (product: product eliminates at C20,21 acetate to yield androstenedione) [Homo sapiens, Rattus norvegicus]
Cofactors: NADPH [Homo sapiens, Rattus norvegicus]
Inhibitors (-): 3beta-hydroxy-23,24-bisnor-5-cholenic-hydroxamic acid (at 0.0025 mM 20% inhibition) [Homo sapiens]; 3beta-hydroxy-23,24-bisnor-5-cholenic-hydroxamic acid (at 0.125 mM 19% inhibition) [Rattus norvegicus]; 3beta-hydroxy-5-androsten-17beta-hydroxamic acid (at 0.0025 mM 17% inhibition) [Homo sapiens]; 3beta-hydroxy-5-androsten-17beta-hydroxamic acid (at 0.125 mM 18% inhibition) [Rattus norvegicus]
Localisation: microsome [Homo sapiens, Rattus norvegicus]
Source tissue: testis [Homo sapiens, Rattus norvegicus]
Temperature optimum: 32 °C [Rattus norvegicus]; 37 °C [Homo sapiens, Rattus norvegicus]
Names used: P450 17 [Homo sapiens, Rattus norvegicus]

Recanatini, M.; Bisi, A.; Cavalli, A.; Belluti, F.; Gobbi, S.; Rampa, A.; Valenti, P.; Palzer, M.; Palusczak, A.; Hartmann, R.W. A new class of nonsteroidal aromatase inhibitors: design and synthesis of chromone and xanthone derivatives and inhibition of the P450 enzymes aromatase and 17alpha-hydroxylase/C17,20-lyase (2001), J. Med. Chem., 44, 672-680.
Organisms: Homo sapiens
Natural substrates and products: progesterone + [reduced NADPH-hemoprotein reductase] + O2 -> 17alpha-hydroxyprogesterone + [oxidized NADPH-hemoprotein reductase] + H2O (product: product eliminates at C20,21 acetate to yield androstenedione)
Cofactors: NADPH
Inhibitors (-): 1-(imidazol-1-ylmethyl)-4-bromo-9H-9-xanthenone (at 0.0025 mM 98% inhibition); 1-(imidazol-1-ylmethyl)-4-nitro-9H-9-xanthenone (at 0.0025 mM 94% inhibition); 1-(imidazol-1-ylmethyl)-9-oxo-9H-4-xanthenecarbonitrile (at 0.0025 mM 92% inhibition); ketoconazole (at 0.00074 mM 50% inhibition)
Localisation: microsome
Source tissue: testis
Names used: P450 17

Hartmann, R.W.; Hector, M.; Haidar, S.; Ehmer, P.B.; Reichert, W.; Jose, J. Synthesis and evaluation of novel steroidal oxime inhibitors of P450 17 (17alpha-hydroxylase/C17-20-lyase) and 5alpha-reductase types 1 and 2 (2000), J. Med. Chem., 43, 4266-4277.
Organisms: Homo sapiens, Rattus norvegicus
Natural substrates and products: progesterone + [reduced NADPH-hemoprotein reductase] + O2 -> 17alpha-hydroxyprogesterone + [oxidized NADPH-hemoprotein reductase] + H2O (product: product eliminates at C20,21 acetate to yield androstenedione) [Homo sapiens, Rattus norvegicus]
Cofactors: NADPH [Homo sapiens, Rattus norvegicus]
Inhibitors (-): 20-hydroxyiminopregna-4,14,16-trien-3-one (at 0.0002 mM 50% inhibition) [Homo sapiens]; 20-hydroxyiminopregna-4,16-dien-3-one (at 0.0001 mM 50% inhibition) [Homo sapiens]; 20-hydroxyiminopregna-5,14,16-trien-3beta-ol (at 0.0002 mM 50% inhibition) [Homo sapiens]; 20-hydroxyiminopregna-5,16-dien-3beta-ol (at 0.00017 mM 50% inhibition) [Homo sapiens]; 21-hydroxyimino-21-methylpregn-4-en-3-one (at 0.0036 mM 50% inhibition) [Rattus norvegicus]; 21-hydroxyiminopregn-4-en-3-one (at 0.0003 mM 50% inhibition, also 5alpha-reductase inhibitor) [Homo sapiens, Rattus norvegicus]; 21-hydroxyiminopregn-5-en-3beta-ol (at 0.00027 mM 50% inhibition) [Homo sapiens]; 21-hydroxyiminopregn-5-en-3beta-ol (at 0.00276 mM 50% inhibition) [Rattus norvegicus]; 21-hydroxyiminopregna-4,17(20)-dien-3-one (at 0.00018 mM 50% inhibition, also 5alpha-reductase inhibitor) [Homo sapiens]; 21-hydroxyiminopregna-4,17(20)-dien-3-one (at 0.00014 mM 50% inhibition) [Rattus norvegicus]; 21-hydroxyiminopregna-5,17(29)-dien-3beta-ol (at 0.000077 mM 50% inhibition) [Homo sapiens]; 21-hydroxyiminopregna-5,17(29)-dien-3beta-ol (at 0.00052 mM 50% inhibition) [Rattus norvegicus]; 21-methylpregn-5-en-3beta-ol-21-one (at 0.0098 mM 50% inhibition) [Rattus norvegicus]
Localisation: microsome [Homo sapiens, Rattus norvegicus]
Source tissue: testis [Homo sapiens, Rattus norvegicus]
Cloning: expression in Escherichia coli XL1 [Homo sapiens]
Application: medicine (inhibition of steroid 17alpha-monooxygenase is an important therapeutic strategy in order to inhibit tumor growth in prostate cancer) [Homo sapiens]
Names used: CYP 17 [Homo sapiens]; P450 17 [Homo sapiens, Rattus norvegicus]

Njar, V.C.; Brodie, A.M. Inhibitors of 17alpha-hydroxylase/17,20-lyase (CYP17): potential agents for the treatment of prostate cancer (1999), Curr. Pharm. Des., 5, 163-180.
Organisms: Homo sapiens, Rattus norvegicus, Sus scrofa, Macacine alphaherpesvirus 1
Protein: cynomolgus monkey [Macacine alphaherpesvirus 1]
Natural substrates and products: pregnenolone + AH2 + O2 -> 17alpha-hydroxypregnenolone + A + H2O [Homo sapiens, Rattus norvegicus, Sus scrofa]; progesterone + [reduced NADPH-hemoprotein reductase] + O2 -> 17alpha-hydroxyprogesterone + [oxidized NADPH-hemoprotein reductase] + H2O (product: product eliminates at C20,21 acetate to yield androstenedione) [Homo sapiens, Rattus norvegicus, Sus scrofa]
Cofactors: NADPH [Homo sapiens, Rattus norvegicus, Sus scrofa]
Inhibitors (-): 17-(1H-imidazol-1-yl)androsta-4,16-dien-3-one [Homo sapiens, Rattus norvegicus]; 17-(2-amino-4-thiazolyl)-androsta-5,16-dien-3beta-ol (type II competitive inhibitor) [Macacine alphaherpesvirus 1]; 17-(3'-pyrazolyl)androsta-4,16-dien-3beta-one (type II competitive inhibitor) [Homo sapiens, Rattus norvegicus]; 17-(3'-pyrazolyl)androsta-5,16-dien-3beta-ol (type II competitive inhibitor) [Homo sapiens, Rattus norvegicus]; 17-(3-pyridyl)androsta-5,6-dien-3beta-ol [Homo sapiens]; 17-(5'-isooxazoloyl)androsta-4,16-dien-3-one (type II competitive inhibitor) [Homo sapiens, Rattus norvegicus]; 17-(methylthio)androst-5-en-3beta-ol S-oxide (type I competitive inhibitor) [Sus scrofa]; 17beta-acetamidoandrost-4-en-3-one [Homo sapiens]; 17beta-ureidoandrosta-1,4-dien-3-one [Homo sapiens]; 2-(1H-imidazol-4-ylmethyl)-9H-carbazole (suicide inhibitor) [Rattus norvegicus]; 20(S)-20,21-aziridinylpregn-5-en-3beta-ol (type II competitive inhibitor) [Rattus norvegicus]; 20xi-hydroxy-21-trifluoropregn-4-en-3-one (type I competitive inhibitor) [Rattus norvegicus]; 3-pyridyl-1a,2,3,7b-tetrahydro-1H-cyclopropa[a]naphthalene (suicide inhibitor) [Rattus norvegicus]; 3beta-hydroxy-17-(1H-1,2,3-triazol-1-yl)androsta-5,16-diene (type II competitive inhibitor) [Homo sapiens]; 3beta-hydroxy-17-(1H-imidazol-1-yl)androsta-5,16-diene (type II competitive inhibitor) [Homo sapiens]; 4-amino-17beta-(cyclopropylamino)-androst-4-en-3-one (suicide inhibitor) [Macacine alphaherpesvirus 1]; 4-amino-17beta-(cyclopropyloxy)-androst-4,6-dien-3-one (suicide inhibitor) [Macacine alphaherpesvirus 1]; 4-amino-17beta-(cyclopropyloxy)-androst-4-en-3-one (suicide inhibitor) [Macacine alphaherpesvirus 1]; 5-[(3-chlorophenyl-1H-imidazole-1-yl)methyl]-1H-benzimidazole (suicide inhibitor) [Rattus norvegicus]
Source tissue: testis [Rattus norvegicus, Sus scrofa]; testis (adult and foetal) [Homo sapiens]
pH optimum: 7.4 (assay at) [Homo sapiens]
Temperature optimum: 34 °C [Homo sapiens, Rattus norvegicus]
Application: medicine (inhibition of steroid 17alpha-monooxygenase is an important therapeutic strategy in order to inhibit tumor growth in prostate cancer) [Homo sapiens]

Auchus, R.J.; Miller, W.L. Molecular modeling of human P450c17 (17alpha-hydroxylase/17,20-lyase): insights into reaction mechanisms and effects of mutations (1999), Mol. Endocrinol., 13, 1169-1182.
Organisms: Homo sapiens
Protein: CYP17A1 (P05093)
Natural substrates and products: it catalyzes steroid 17alpha-hydroxylase and 17,20-lyase activities in the biosynthesis of androgens, estrogens and cortisol; pregnenolone + AH2 + O2 -> 17alpha-hydroxypregnenolone + A + H2O (product: product eliminates at C20,21 acetate to yield dehydroepiandrosterone)
Substrates and products: both the lyase and hydroxylase activities proceed from a common steroid-binding geometry by an iron oxene mechanism
Cofactors: NADPH
Metals and ions: Fe3+ (heme)
Activators (+): cytochrome b5 (acts as allosteric facilitator but not as electron donor, increases 17,20-lyase activity)
Inhibitors (-): 17-hydroxypregnenolone (competitive inhibitor of 17alpha-hydrolase activity)
Ki: 0.0003 mM for 17-hydroxypregnenolone (R347H-mutant, inhibiton of 17alpha-hydrolase activity); 0.0005 mM for 17-hydroxypregnenolone (K89N-mutant, inhibiton of 17alpha-hydrolase activity); 0.0007 mM for 17-hydroxypregnenolone (wild type, inhibiton of 17alpha-hydrolase activity); 0.0008 mM for 17-hydroxypregnenolone (R358Q-mutant, inhibiton of 17alpha-hydrolase activity)
KM: 0.0004 mM for 17-hydroxypregnenolone (wild type enzyme); 0.0008 mM for 17-hydroxypregnenolone (K89N mutant expressed in Saccharomyces cerevisiae)
Localisation: microsome
Variants: K89N (78% loss of 17,20-lyase activity and 20% loss of 17alpha-hydroxylase activity); R347H (loss of 17,20-lyase activity to a greater extent than 17alpha-hydroxylase activity); R358Q (loss of 17,20-lyase activity to a greater extent than 17alpha-hydroxylase activity)
Cloning: expression in Saccharomyces cerevisiae strain W303B of the K89N-mutant
Names used: P450c17

Brock, B.J.; Waterman, M.R. The use of random chimeragenesis to study structure/function properties of rat and human P450c17 (2000), Arch. Biochem. Biophys., 373, 401-408.
Organisms: Homo sapiens, Rattus norvegicus
Natural substrates and products: it catalyzes steroid 17alpha-hydroxylase and 17,20-lyase activities in the biosynthesis of androgens, estrogens and cortisol [Homo sapiens, Rattus norvegicus]; pregnenolone + AH2 + O2 -> 17alpha-hydroxypregnenolone + A + H2O (product: product eliminates at C20,21 acetate to yield dehydroepiandrosterone) [Homo sapiens, Rattus norvegicus]; progesterone + [reduced NADPH-hemoprotein reductase] + O2 -> 17alpha-hydroxyprogesterone + [oxidized NADPH-hemoprotein reductase] + H2O (product: product eliminates at C20,21 acetate to yield androstenedione) [Homo sapiens, Rattus norvegicus]
Cofactors: NADPH [Homo sapiens, Rattus norvegicus]
pH optimum: 7.2 (assay at) [Homo sapiens, Rattus norvegicus]
Temperature optimum: 37 °C [Homo sapiens, Rattus norvegicus]
Cloning: expression in Escherichia coli JM109, human gene with an (His)4-tail [Homo sapiens, Rattus norvegicus]
Names used: P450c17 [Homo sapiens]

Njar, V.C.; Kato, K.; Nnane, I.P.; Grigoryev, D.N.; Long, B.J.; Brodie, A.M. Novel 17-azolyl steroids, potent inhibitors of human cytochrome 17alpha-hydroxylase-C17,20-lyase (P450(17)alpha): potential agents for the treatment of prostate cancer (1998), J. Med. Chem., 41, 902-912.
Organisms: Homo sapiens, Rattus norvegicus
Natural substrates and products: it catalyzes steroid 17alpha-hydroxylase and 17,20-lyase activities in the biosynthesis of androgens, estrogens and cortisol [Homo sapiens, Rattus norvegicus]; pregnenolone + AH2 + O2 -> 17alpha-hydroxypregnenolone + A + H2O [Rattus norvegicus]; pregnenolone + AH2 + O2 -> 17alpha-hydroxypregnenolone + A + H2O (product: cytochrome b5 also as cofactor) [Homo sapiens]
Metals and ions: Fe3+ [Homo sapiens, Rattus norvegicus]
Activators (+): cytochrome b5 [Homo sapiens]
Inhibitors (-): 17-(1H-1,2,3-triazol-1-yl)androsta-4,16-dien-3-one (at 19 nM 50% inhibition, also potent inhibitor of 5alpha-reductase) [Homo sapiens]; 17-(1H-1,2,3-triazol-1-yl)androsta-4,16-dien-3-one (at 9 nM 50% inhibition) [Rattus norvegicus]; 17-(1H-1,2,4-triazol-1-yl)androsta-4,16-dien-3-one (at 55 nM 50% inhibition, also potent inhibitor of 5alpha-reductase) [Homo sapiens]; 17-(1H-1,2,4-triazol-1-yl)androsta-4,16-dien-3-one (at 11 nM 50% inhibition) [Rattus norvegicus]; 17-(1H-imidazol-1-yl)androsta-4,16-dien-3-one (at 7 nM 50% inhibition, also potent inhibitor of 5alpha-reductase) [Homo sapiens]; 17-(1H-imidazol-1-yl)androsta-4,16-dien-3-one (at 8 nM 50% inhibition) [Rattus norvegicus]; 3beta-hydroxy-17-(1H-1,2,3-triazol-1-yl)androsta-5,16-diene (at 150 nM 94% inhibition) [Homo sapiens]; 3beta-hydroxy-17-(1H-1,2,3-triazol-1-yl)androsta-5,16-diene (at 10 nM 50% inhibition) [Rattus norvegicus]; 3beta-hydroxy-17-(1H-1,2,4-triazol-1-yl)androsta-5,16-diene (at 150 nM 60% inhibition) [Homo sapiens]; 3beta-hydroxy-17-(1H-1,2,4-triazol-1-yl)androsta-5,16-diene (at 26 nM 50% inhibition) [Rattus norvegicus]; 3beta-hydroxy-17-(1H-imidazol-1-yl)androsta-5,16-diene (at 150 nM 97% inhibition) [Homo sapiens]; 3beta-hydroxy-17-(1H-imidazol-1-yl)androsta-5,16-diene (at 9 nM 50% inhibition) [Rattus norvegicus]; ketoconazole (at 150 nM 67% inhibition) [Homo sapiens]; ketoconazole [Rattus norvegicus]
Ki: 0.0000012 mM for 3beta-hydroxy-17-(1H-imidazol-1-yl)androsta-5,16-diene (noncompetitive inhibitor) [Homo sapiens]; 0.0000014 mM for 3beta-hydroxy-17-(1H-1,2,3-triazol-1-yl)androsta-5,16-diene (noncompetitive inhibitor) [Homo sapiens]; 0.0000019 mM for 17-(1H-imidazol-1-yl)androsta-4,16-dien-3-one (noncompetitive inhibitor) [Homo sapiens]; 0.000023 mM for 3beta-hydroxy-17-(1H-1,2,4-triazol-1-yl)androsta-5,16-diene (noncompetitive inhibitor) [Homo sapiens]; 0.000041 mM for 17-(1H-1,2,4-triazol-1-yl)androsta-4,16-dien-3-one (noncompetitive inhibitor) [Homo sapiens]; 0.00008 mM for 17-(1H-1,2,3-triazol-1-yl)androsta-4,16-dien-3-one (noncompetitive inhibitor) [Homo sapiens]
KM: 0.00056 mM for 17-hydroxypregnenolone [Homo sapiens]
Localisation: microsome [Homo sapiens, Rattus norvegicus]
Source tissue: testis [Homo sapiens, Rattus norvegicus]

Bahshwan, S.A.; Owen, C.P.; Nicholls, P.J.; Smith, H.J.; Ahmadi, M. Some 1-[(benzofuran-2-yl)methyl]imidazoles as inhibitors of 17alpha-hydroxylase: 17,20-lyase (P450 17) and their specificity patterns (1998), J. Pharm. Pharmacol., 50, 1109-1116.
Organisms: Bos taurus, Homo sapiens
Natural substrates and products: pregnenolone + AH2 + O2 -> 17alpha-hydroxypregnenolone + A + H2O [Homo sapiens, Bos taurus]; progesterone + [reduced NADPH-hemoprotein reductase] + O2 -> 17alpha-hydroxyprogesterone + [oxidized NADPH-hemoprotein reductase] + H2O (product: product eliminates at C20,21 acetate to yield androstenedione) [Homo sapiens, Bos taurus]
Cofactors: NADPH [Homo sapiens, Bos taurus]
Inhibitors (-): 1-[(5,7-dibromobenzofuran-2-yl)methyl]imidazole (at 1150 nM 50% inhibition) [Bos taurus]; 1-[(5,7-dibromobenzofuran-2-yl)methyl]imidazole (at 185 nM 50% inhibition) [Homo sapiens]; 1-[(5,7-dichlorobenzofuran-2-yl)methyl]imidazole (at 1300 nM 50% inhibition) [Bos taurus]; 1-[(5,7-dichlorobenzofuran-2-yl)methyl]imidazole (at 180 nM 50% inhibition) [Homo sapiens]; 1-[(5-bromobenzofuran-2-yl)methyl]imidazole (at 1540 nM 50% inhibition) [Bos taurus]; 1-[(5-bromobenzofuran-2-yl)methyl]imidazole (at 380 nM 50% inhibition) [Homo sapiens]; 1-[(5-chlorobenzofuran-2-yl)methyl]imidazole (at 1800 nM 50% inhibition) [Bos taurus]; 1-[(5-chlorobenzofuran-2-yl)methyl]imidazole (at 230 nM 50% inhibition) [Homo sapiens]
Localisation: microsome [Homo sapiens, Bos taurus]
Source tissue: adrenal gland [Bos taurus]; testis [Homo sapiens]
pH optimum: 7.4 (assay at) [Homo sapiens, Bos taurus]
Names used: P450 17 [Homo sapiens, Bos taurus]

Beaudoin, C.; Lavallee, B.; Tremblay, Y.; Hu, D.W.; Breton, R.; De Launoit, Y.; Belanger, A. Modulation of 17alpha-hydroxylase/17,20-lyase activity of guinea pig cytochrome P450c17 by site-directed mutagenesis (1998), DNA Cell Biol., 17, 707-715.
Organisms: Cavia porcellus, Homo sapiens
Natural substrates and products: progesterone + [reduced NADPH-hemoprotein reductase] + O2 -> 17alpha-hydroxyprogesterone + [oxidized NADPH-hemoprotein reductase] + H2O (product: product eliminates at C20,21 acetate to yield androstenedione) [Cavia porcellus, Homo sapiens]
KM: 0.00008 mM for pregnenolone (wild type enzyme) [Cavia porcellus]; 0.00022 mM for pregnenolone (R200N mutant) [Cavia porcellus]; 0.00024 mM for progesterone (wild type enzyme) [Cavia porcellus]; 0.00025 mM for pregnenolone [Homo sapiens]; 0.00031 mM for progesterone (R200N mutant) [Cavia porcellus]; 0.00045 mM for progesterone [Homo sapiens]
Localisation: microsome [Homo sapiens]; microsome (membrane-bound) [Cavia porcellus]
Variants: R200N (increased reactivity towards pregnenolone, converts pregnenolone to 17alpha-hydroxypregnenolone and dehydroepiandrosterone, at the expense of 17,20-lyase activity towards 17alpha-hydroxyprogesterone) [Cavia porcellus]
Cloning: expression in monkey kidney COS-1 cells [Cavia porcellus, Homo sapiens]

Zhuang, Y.; Zapp, J.; Hartmann, R.W. Synthesis of Z- and E-1-methyl-2-(1-hydroximinoethyl)-6-methoxy-3,4-dihydronaphthalene and evaluation as inhibitors of 17alpha-hydroxylase-C17,20-lyase (P450 17) (1997), Arch. Pharm., 330, 359-361.
Organisms: Homo sapiens
Natural substrates and products: progesterone + [reduced NADPH-hemoprotein reductase] + O2 -> 17alpha-hydroxyprogesterone + [oxidized NADPH-hemoprotein reductase] + H2O (product: product eliminates at C20,21 acetate to yield androstenedione)
Inhibitors (-): E-1-methyl-2-(1-hydroxyiminoethyl)-6-methoxy-3,4-dihydronaphthalene (at 0.0025 mM 7% inhibition); Z-1-methyl-2-(1-hydroxyiminoethyl)-6-methoxy-3,4-dihydronaphthalene (at 0.0025 mM 5% inhibition)
Source tissue: testis

Njar, V.C.; Klus, G.T.; Johnson, H.H.; Brodie, A.M. Synthesis of novel 21-trifluoropregnane steroids: inhibitors of 17alpha-hydroxylase/17,20-lyase (17alpha-lyase) (1997), Steroids, 62, 468-473.
Organisms: Rattus norvegicus
Natural substrates and products: pregnenolone + AH2 + O2 -> 17alpha-hydroxypregnenolone + A + H2O (product: product eliminates at C20,21 acetate to yield dehydroepiandrosterone)
Inhibitors (-): 20xi-hydroxy-21-trifluoropregn-4-en-3-one (at 0.0006 mM 50% inhibition); 21-trifluoropregn-4-en-3,20-dione (at 0.0021 mM 50% inhibition); 21-trifluoropregn-5-en-3beta,20xi-diol (at 0.0044 mM 50% inhibition); ketoconazole (at 0.0019 mM 50% inhibition)
Localisation: microsome
Source tissue: testis

Cloutier, M.; Fleury, A.; Courtemanche, J.; Ducharme, L.; Mason, J.I.; Lehoux, J.G. Characterization of the adrenal cytochrome P450C17 in the hamster, a small animal model for the study of adrenal dehydroepiandrosterone biosynthesis (1997), DNA Cell Biol., 16, 357-368.
Organisms: Mesocricetus auratus
Natural substrates and products: pregnenolone + AH2 + O2 -> 17alpha-hydroxypregnenolone + A + H2O (product: product eliminates at C20,21 acetate to yield dehydroepiandrosterone); progesterone + [reduced NADPH-hemoprotein reductase] + O2 -> 17alpha-hydroxyprogesterone + [oxidized NADPH-hemoprotein reductase] + H2O (product: product eliminates at C20,21 acetate to yield androstenedione)
Source tissue: adrenal gland
Cloning: expression in Cos-1 cells
Names used: P450c17

Chan, F.C.; Potter, G.A.; Barrie, S.E.; Haynes, B.P.; Rowlands, M.G.; Houghton, J.; Jarman, M. 3- and 4-pyridylalkyl adamantanecarboxylates: inhibitors of human cytochrome P450(17alpha) (17alpha-hydroxylase/C17,20-lyase). Potential nonsteroidal agents for the treatment of prostatic cancer (1996), J. Med. Chem., 39, 3319-3323.
Organisms: Homo sapiens
Natural substrates and products: progesterone + [reduced NADPH-hemoprotein reductase] + O2 -> 17alpha-hydroxyprogesterone + [oxidized NADPH-hemoprotein reductase] + H2O (product: product eliminates at C20,21 acetate to yield androstenedione)
Metals and ions: Fe3+ (heme)
Inhibitors (-): (S)-(-)-1-(4-pyridyl)ethyl 1-adamantanecarboxylate (at 1.8 nM 50% C17,20-lyase inhibition, at 3.3 nM 50% 17alpha-hydroxylase inhibition); 2-(4-pyridyl)propan-2-yl 1-adamantanecarboxylate (at 2.7 nM 50% C17,20-lyase inhibition, at 8.8 nM 50% 17alpha-hydroxylase inhibition); 4-pyridylmethyl 1-adamantanecarboxylate (at 18 nM 50% C17,20-lyase inhibition, at 43 nM 50% 17alpha-hydroxylase inhibition)
Localisation: microsome
Source tissue: testis

Fournet, N.; Weitsman, S.R.; Zachow, R.J.; Magoffin, D.A. Transforming growth factor-beta inhibits ovarian 17alpha-hydroxylase activity by a direct noncompetitive mechanism (1996), Endocrinology, 137, 166-174.
Organisms: Rattus norvegicus
Natural substrates and products: progesterone + [reduced NADPH-hemoprotein reductase] + O2 -> 17alpha-hydroxyprogesterone + [oxidized NADPH-hemoprotein reductase] + H2O (product: product eliminates at C20,21 acetate to yield androstenedione)
Cofactors: NADPH
Inhibitors (-): transforming growth factor-beta1 (inhibits 17alpha-hydroxylation in vitro by a noncompetitive mechanism)
Ki: 0.0000000464 mM for transforming growth factor-beta1
Source tissue: ovary (theca-interstitial cell)

Potter, G.A.; Barrie, S.E.; Jarman, M.; Rowlands, M.G. Novel steroidal inhibitors of human cytochrome P45017alpha (17alpha-hydroxylase-C17,20-lyase): potential agents for the treatment of prostatic cancer (1995), J. Med. Chem., 38, 2463-2471.
Organisms: Homo sapiens
Natural substrates and products: pregnenolone + AH2 + O2 -> 17alpha-hydroxypregnenolone + A + H2O; progesterone + [reduced NADPH-hemoprotein reductase] + O2 -> 17alpha-hydroxyprogesterone + [oxidized NADPH-hemoprotein reductase] + H2O (product: product eliminates at C20,21 acetate to yield androstenedione)
Inhibitors (-): 17-(3-pyridyl)-5alpha-androst-16-en-3-one (at 3 nM 50% inhibition of C17,20-lyase and at 4.7 nM 50% inhibition of 17alpha-hydroxylase activity); 17-(3-pyridyl)-5alpha-androst-16-en-3alpha-ol (at 2.5 nM 50% inhibition of C17,20-lyase and at 4.3 nM 50% inhibition of 17alpha-hydroxylase activity); 17-(3-pyridyl)-androst-5-en-3beta-ol (at 23 nM 50% inhibition of C17,20-lyase and at 47 nM 50% inhibition of 17alpha-hydroxylase activity); 17-(3-pyridyl)-androsta-4,16-dien-3,11-dione (at 2.9 nM 50% inhibition of C17,20-lyase and at 13 nM 50% inhibition of 17alpha-hydroxylase activity); 17-(3-pyridyl)androsta-3,5,16-triene (at 5.6 nM 50% inhibition of C17,20-lyase and at 12.5 nM 50% inhibition of 17alpha-hydroxylase activity); 17-(3-pyridyl)androsta-4,16-dien-3-one (at 2.1 nM 50% inhibition of C17,20-lyase and at 2.8 nM 50% inhibition of 17alpha-hydroxylase activity); 17-(3-pyridyl)androsta-5,6-dien-3beta-ol (at 2.9 nM 50% inhibition of C17,20-lyase and at 4 nM 50% inhibition of 17alpha-hydroxylase activity); 17-(3-pyridyl)estra-1,3,5[10],16-tetraen-3-ol (at 1.8 nM 50% inhibition of C17,20-lyase and at 2.6 nM 50% inhibition of 17alpha-hydroxylase activity); 3beta-acetoxy-17-(3-pyridyl)androsta-5,16-diene (at 17 nM 50% inhibition of C17,20-lyase and at 18 nM 50% inhibition of 17alpha-hydroxylase activity)
Source tissue: testis

Imai, T.; Globerman, H.; Gertner, J.M.; Kagawa, N.; Waterman, M.R. Expression and purification of functional human 17alpha-hydroxylase/17,20-lyase (P450c17) in Escherichia coli. Use of this system for study of a novel form of combined 17alpha-hydroxylase/17,20-lyase deficiency (1993), J. Biol. Chem., 268, 19681-19689.
Organisms: Homo sapiens
Natural substrates and products: pregnenolone + AH2 + O2 -> 17alpha-hydroxypregnenolone + A + H2O (product: product eliminates at C20,21 acetate to yield dehydroepiandrosterone); progesterone + [reduced NADPH-hemoprotein reductase] + O2 -> 17alpha-hydroxyprogesterone + [oxidized NADPH-hemoprotein reductase] + H2O (product: product eliminates at C20,21 acetate to yield androstenedione)
Cofactors: NADPH
KM: 0.0017 mM for 17alpha-hydroxypregnenolone; 0.0063 mM for progesterone; 0.0077 mM for pregnenolone
kcat: 0.00283 s-1 for 17alpha-hydroxypregnenolone; 0.0483 s-1 for progesterone
pH optimum: 7.2 (assay at)
Temperature optimum: 37 °C
Cloning: expression in Escherichia coli, human gene with an (His)4-tail
Names used: P450c17

Bicikova, M.; Hampl, R.; Hill, M.; Starka, L. Inhibition of steroid 17alpha-hydroxylase and C17,20-lyase in the human testis by epitestosterone (1993), J. Steroid Biochem. Mol. Biol., 46, 515-518.
Organisms: Homo sapiens
Natural substrates and products: pregnenolone + AH2 + O2 -> 17alpha-hydroxypregnenolone + A + H2O (product: product eliminates at C20,21 acetate to yield dehydroepiandrosterone)
Inhibitors (-): 17alpha-Hydroxy-4-androsten-3-one (competitive inhibitor of 17alpha-hydroxylation of pregnenolone and of the subsequent C17,20-side chain cleavage reaction)
Ki: 0.00124 mM for 17alpha-hydroxyandrosten-3-one (C17,20-lyase activity); 0.0096 mM for 17alpha-hydroxyandrosten-3-one (17alpha-hydroxylase activity)
Localisation: microsome
Source tissue: testis

Kuwada, M.; Sone, Y.; Kitajima, R. Purification from adult pig testicular P-450 and 17alpha-hydroxylase activity of P-450 containing liposomal membranes (1993), Biochem. Biophys. Res. Commun., 196, 816-824.
Organisms: Sus scrofa
Natural substrates and products: progesterone + [reduced NADPH-hemoprotein reductase] + O2 -> 17alpha-hydroxyprogesterone + [oxidized NADPH-hemoprotein reductase] + H2O (product: product eliminates at C20,21 acetate to yield androstenedione)
Activators (+): phosphatidylcholine (incorporation of P450 into liposomal membranes composed of phosphatidylcholine increases activity)
Inhibitors (-): Emulgen 913 (at 0.2% w/v 94% inhibition); sodium cholate (at 0.3% w/v 87% inhibition)
kcat: 0.258 s-1 for progesterone
Source tissue: testis
Molecular weight: 46000 Da (SDS-PAGE)
Temperature optimum: 37 °C

Sakaki, T.; Shibata, M.; Yabusaki, Y.; Murakami, H.; Ohkawa, H. Genetically engineered P450 monooxygenases: construction of bovine P450c17/yeast reductase fused enzymes (1990), DNA Cell Biol., 9, 27-36.
Organisms: Bos taurus
Natural substrates and products: progesterone + [reduced NADPH-hemoprotein reductase] + O2 -> 17alpha-hydroxyprogesterone + [oxidized NADPH-hemoprotein reductase] + H2O (product: product eliminates at C20,21 acetate to yield androstenedione)
kcat: 1.55 s-1 for progesterone (17alpha-hydroxylase activity)
Localisation: microsome
Cloning: expression in Saccharomyces cerevisiae strain AH22, fused with yeast reductase, greater 17alpha-hydroxylase activity

Angelastro, M.R.; Laughlin, M.E.; Schatzman, G.L.; Bey, P.; Blohm, T.R. 17beta-(Cyclopropylamino)-androst-5-en-3 beta-ol, a selective mechanism-based inhibitor of cytochrome P450(17alpha) (steroid 17alpha-hydroxylase/C17-20 lyase) (1989), Biochem. Biophys. Res. Commun., 162, 1571-1577.
Organisms: Homo sapiens
Natural substrates and products: pregnenolone + AH2 + O2 -> 17alpha-hydroxypregnenolone + A + H2O (product: product eliminates at C20,21 acetate to yield dehydroepiandrosterone)
Cofactors: NADPH
Inhibitors (-): 17beta-(cyclopropylamino)-androst-5-en-3beta-ol (mechanism-based inhibitor, irreversible inhibition)
Localisation: microsome
Source tissue: testis

Schatzman, G.L.; Laughlin, M.E.; Blohm, T.R. A normal phase high-performance liquid chromatography system for steroid 17alpha-hydroxylase/C17-20 lyase (cytochrome P-45021scc) assays (1988), Anal. Biochem., 175, 219-226.
Organisms: Homo sapiens, Rattus norvegicus
Natural substrates and products: pregnenolone + AH2 + O2 -> 17alpha-hydroxypregnenolone + A + H2O [Homo sapiens, Rattus norvegicus]; progesterone + [reduced NADPH-hemoprotein reductase] + O2 -> 17alpha-hydroxyprogesterone + [oxidized NADPH-hemoprotein reductase] + H2O [Homo sapiens, Rattus norvegicus]
Cofactors: NADPH [Homo sapiens, Rattus norvegicus]
Source tissue: testis [Homo sapiens, Rattus norvegicus]
pH optimum: 7.4 (assay at) [Homo sapiens]
Temperature optimum: 34 °C [Homo sapiens, Rattus norvegicus]
Purification: purification system especially useful for steroid enzyme assays utilizing radiolabeled substrates [Rattus norvegicus]